Organism: Ruminococcus gnavus ATCC 29149
Source: RegPrecise 3
Regulator type: Transcription factor
Regulation mode: repressor (activator)
Size: 11 genes in 3 operons
Method: comparative genomics reconstruction; positions are relative to the first gene's start codon

Regulated operons:
Operon BLAHAN_02346-BLAHAN_02345-BLAHAN_02344
  Site: ATGTATAATTATAAAT at -76 (score 5.7)
  BLAHAN_02346 (RUMGNA_01125): hypothetical protein
  BLAHAN_02345 (RUMGNA_01124): hypothetical protein
  BLAHAN_02344 (RUMGNA_01123): hypothetical protein
Operon argC-GNAT-argJ-argJ-argB-argD
  Site: ATGTATACTTATGCAA at -111 (score 5.1)
  argC (RUMGNA_02382): N-acetyl-gamma-glutamyl-phosphate reductase (EC 1.2.1.38)
  GNAT (RUMGNA_02381): Acetyltransferase, GNAT family (EC 2.3.1.-)
  argJ (RUMGNA_02380): Glutamate N-acetyltransferase (EC 2.3.1.35) / N-acetylglutamate synthase (EC 2.3.1.1)
  argJ (RUMGNA_02379): Glutamate N-acetyltransferase (EC 2.3.1.35) / N-acetylglutamate synthase (EC 2.3.1.1)
  argB (RUMGNA_02378): Acetylglutamate kinase (EC 2.7.2.8)
  argD (RUMGNA_02377): Acetylornithine aminotransferase (EC 2.6.1.11)
Operon argG-argG
  Site: TTGCATATTTATGAAT at -119 (score 5.3)
  argG (RUMGNA_02387): Argininosuccinate synthase (EC 6.3.4.5)
  argG (RUMGNA_02388): Argininosuccinate synthase (EC 6.3.4.5)

Regulon: ArgR regulon
Biological process: Arginine biosynthesis
Effector: Arginine
Regulator family: ArgR
Regulator locus tag: RUMGNA_00276
Regulog: ArgR - Clostridia-3
